Organism: Homo sapiens

Regulation collected from pathway and interaction resources:
ENTPD1 (Ectonucleoside triphosphate diphosphohydrolase 1) acts on [this gene product] [CellChatDB, Cellinker; PMID 21677139]

Intercellular roles and location: adhesion, cell adhesion, cell surface, plasma membrane, receptor, transmembrane

Target: TMIGD3
Identifier: P0DMS9
Protein name: Transmembrane domain-containing protein TMIGD3